Reaction: 3 O2 + Coproporphyrinogen III <-> 3 H2O2 + Coproporphyrin III (SABIO-RK)

Bacillus subtilis: protoporphyrinogen oxidase (EC 1.3.3.4), cgoX (P32397). Source: Purification of and kinetic studies on a cloned protoporphyrinogen oxidase from the aerobic bacterium Bacillus subtilis (PMID 9784236).
  Coproporphyrinogen III + O2 => Coproporphyrin III + H2O2; cofactor FAD; rate law Michaelis-Menten; recombinant; pH 8.7; kcat/Km(Coproporphyrinogen III) 166.7 M^-1 s^-1, Km(Coproporphyrinogen III) 5.29e-06 ± 3.6e-07 M, Vmax 1.483e-08 ± 1.5e-09 mol s^-1 g^-1, kcat 0.0008333 ± 8.333e-05 s^-1, concentration(FAD) 5e-06 M, concentration(Coproporphyrinogen III) 5e-07 to 1.5e-05 M